RHEA:60012: a tRNA with a 3' CC end + ATP = a tRNA with a 3' CCA end + diphosphate

Left side:
- a tRNA with a 3' CC end: GENERIC:15488; reactive part tRNA 3'-terminal nucleotidyl-cytidyl-cytidine residue (CHEBI:83069)
- ATP [ATP(4−)]: CHEBI:30616; formula C10H12N5O13P3, charge -4; SMILES Nc1ncnc2c1ncn2[C@@H]1O[C@H](COP(=O)([O-])OP(=O)([O-])OP(=O)([O-])[O-])[C@@H](O)[C@H]1O
Right side:
- a tRNA with a 3' CCA end: GENERIC:10468; reactive part tRNA 3'-terminal nucleotidyl-cytidyl-cytidyl-adenosine residue (CHEBI:83071)
- diphosphate [diphosphate(3−)]: CHEBI:33019; formula HO7P2, charge -3; SMILES O=P([O-])([O-])OP(=O)([O-])O
Reaction SMILES (left to right): *[C@@H]1O[C@H](COP(*)(=O)[O-])[C@@H](OP(=O)([O-])OC[C@H]2O[C@@H](N3C=CC(N)=NC3=O)[C@H](O)[C@@H]2OP(=O)([O-])OC[C@H]2O[C@@H](N3C=CC(N)=NC3=O)[C@H](O)[C@@H]2O)[C@H]1O.NC1=NC=NC2=C1N=CN2[C@@H]1O[C@H](COP(=O)([O-])OP(=O)([O-])OP(=O)([O-])[O-])[C@@H](O)[C@H]1O>>*[C@@H]1O[C@H](COP(*)(=O)[O-])[C@@H](OP(=O)([O-])OC[C@H]2O[C@@H](N3C=CC(N)=NC3=O)[C@H](O)[C@@H]2OP(=O)([O-])OC[C@H]2O[C@@H](N3C=CC(N)=NC3=O)[C@H](O)[C@@H]2OP(=O)([O-])OC[C@H]2O[C@@H](N3C=NC4=C3N=CN=C4N)[C@H](O)[C@@H]2O)[C@H]1O.O=P([O-])([O-])OP(=O)([O-])O
Status: approved, chemically balanced.
Gene Ontology function: GO:0052929 ATP:3'-cytidine-cytidine-tRNA adenylyltransferase activity

Enzymes curated in Swiss-Prot (6 proteins, 6 organisms):
- Aquifex aeolicus (strain VF5): aq_411, A-adding tRNA nucleotidyltransferase (O66728; physiological direction left-to-right; experimental; PMID:11701927, PMID:25914059)
- Deinococcus radiodurans (strain ATCC 13939 / DSM 20539 / JCM 16871 / CCUG 27074 / LMG 4051 / NBRC 15346 / NCIMB 9279 / VKM B-1422 / R1): DR_1191, A-adding tRNA nucleotidyltransferase (Q9RV39; physiological direction left-to-right; experimental; PMID:12370185)
- Geobacter sulfurreducens (strain ATCC 51573 / DSM 12127 / PCA): GSU1581, A-adding tRNA nucleotidyltransferase (Q74CU0; physiological direction left-to-right; experimental; PMID:18952795)
- Halalkalibacterium halodurans (strain ATCC BAA-125 / DSM 18197 / FERM 7344 / JCM 9153 / C-125) (Bacillus halodurans): BH2881, A-adding tRNA nucleotidyltransferase (Q9K8X1; physiological direction left-to-right; experimental; PMID:16109934)
- Schizosaccharomyces pombe (strain 972 / ATCC 24843) (Fission yeast): cca2, tRNA nucleotidyltransferase cca2 (Q9Y7U9; experimental; PMID:30528393)
- Synechocystis sp. (strain ATCC 27184 / PCC 6803 / Kazusa): sll1253, A-adding tRNA nucleotidyltransferase (P74081; physiological direction left-to-right; experimental; PMID:12370185)

Literature: PMID:12370185, PMID:11701927, PMID:18952795, PMID:18523015, PMID:30528393
